Organism: Plasmodium falciparum 3D7
Source: Malaria Parasite Metabolic Pathways (MPMP)

Roles in the map and the genes that fill them:
- Histone-lysine demethylase (EC 1.14.11.27): PF3D7_1122200 (jmjc domain-containing protein 3 , jmjc3); PF3D7_1211600 (lysine-specific histone demethylase 1, putative)
- Histone-lysine N-methyltransferase (EC 2.1.1.43): PF3D7_0403900 (SET domain protein, putative); PF3D7_0508100 (SET domain protein, putative); PF3D7_0629700 (SET domain protein, putative); PF3D7_0827800 (SET domain protein, putative); PF3D7_0910000 (histone-lysine n-methyltransferase set4); PF3D7_1115200 (histone-lysine n-methyltransferase set7); PF3D7_1142700 (methyltransferase, putative); PF3D7_1214200 (histone-lysine n-methyltransferase SET5); PF3D7_1221000 (histone-lysine N-methyltransferase, H3 lysine-4 specific); PF3D7_1322100 (set domain-containing protein 2); PF3D7_1355300 (histone-lysine N-methyltransferase, putative); PF3D7_1412200 (conserved Plasmodium protein, unknown function)
- lysine-specific histone demethylase 1, putative (EC 1.14.11.27): PF3D7_1211600
- methyltransferase: PF3D7_1130600

This is the pathway Histone lysine methylation

Category: Genetic Information Processing > Histones and their modifications
